Pathway: D-alanine biosynthesis
Organism: Listeria innocua serovar 6a (strain ATCC BAA-680 / CLIP 11262)

Class: Amino-acid biosynthesis

Sub-pathway: D-alanine from L-alanine
Step 1 of 1: Alanine racemase, gene alr (lin0885), UniProt Q92DC9, EC 5.1.1.1
  L-alanine = D-alanine [RHEA:20249]
  Cofactors: pyridoxal 5'-phosphate
  Function: Catalyzes the interconversion of L-alanine and D-alanine. May also act on other amino acids.
  Evidence for the pathway: by sequence model
